MNXR195972: R06733

Reaction: tropinone (MNXM1595) = hygrine (MNXM737553)
Not balanced or not checked.
Compounds:
- tropinone (MNXM1595; chebi:57851), C8H14NO, charge 1, SMILES C[NH+]1[C@@H]2CC[C@H]1CC(=O)C2
- hygrine (MNXM737553; chebi:46750), C8H15NO, charge 0, SMILES CC(=O)C[C@H]1CCCN1C

The same reaction in each source database:
- ModelSEED rxn04564 (R06733): Hygrine = 2 H+ + Tropinone
